Type: protein
Organism: Homo sapiens

Curated causal relations that act on it:
- AKT1 (RAC-alpha serine/threonine-protein kinase) increases the expression of [this protein] by transcriptional regulation (indirect).
  Evidence (PMID 18718903; Homo sapiens): Akt1 Overexpression in Skeletal Muscle Increases Capillary Vessel Formation and Up-regulates [this protein] Expression

Regulated entity: FSTL1
Identifier: Q12841
Protein name: Follistatin-related protein 1